Organism: Methylobacillus flagellatus (strain ATCC 51484 / DSM 6875 / VKM B-1610 / KT)

Sub-pathway: isopentenyl diphosphate from 1-deoxy-D-xylulose 5-phosphate
Step 1 of 6: 1-deoxy-D-xylulose 5-phosphate reductoisomerase, gene dxr (Mfla_1524), UniProt Q1H145, EC 1.1.1.267
  1-deoxy-D-xylulose 5-phosphate + NADPH + H(+) => 2-C-methyl-D-erythritol 4-phosphate + NADP(+) [RHEA:13717]
  Cofactors: Mg(2+), Mn(2+)
  Function: Catalyzes the NADPH-dependent rearrangement and reduction of 1-deoxy-D-xylulose-5-phosphate (DXP) to 2-C-methyl-D-erythritol 4-phosphate (MEP).
  Evidence for the pathway: by sequence model
Step 3 of 6: 4-diphosphocytidyl-2-C-methyl-D-erythritol kinase, gene ispE (Mfla_0679), UniProt Q1H3J0, EC 2.7.1.148
  4-CDP-2-C-methyl-D-erythritol + ATP = 4-CDP-2-C-methyl-D-erythritol 2-phosphate + ADP + H(+) [RHEA:18437]
  Evidence for the pathway: by sequence model
Step 4 of 6: 2-C-methyl-D-erythritol 2,4-cyclodiphosphate synthase, gene ispF (Mfla_1117), UniProt Q1H2A2, EC 4.6.1.12
  4-CDP-2-C-methyl-D-erythritol 2-phosphate = 2-C-methyl-D-erythritol 2,4-cyclic diphosphate + CMP [RHEA:23864]
  Cofactors: a divalent metal cation
  Evidence for the pathway: by sequence model
Step 5 of 6: 4-hydroxy-3-methylbut-2-en-1-yl diphosphate synthase (flavodoxin), gene ispG (Mfla_1620), UniProt Q1H0U9, EC 1.17.7.3
  (2E)-4-hydroxy-3-methylbut-2-enyl diphosphate + oxidized [flavodoxin] + H2O + 2 H(+) = 2-C-methyl-D-erythritol 2,4-cyclic diphosphate + reduced [flavodoxin] [RHEA:43604]
  Cofactors: [4Fe-4S] cluster
  Evidence for the pathway: by sequence model

Pathway: isopentenyl diphosphate biosynthesis via DXP pathway (isoprenoid biosynthesis) in Methylobacillus flagellatus (strain ATCC 51484 / DSM 6875 / VKM B-1610 / KT).
